Relations of Homo sapiens ZNF304 in Comparative Toxicogenomics Database, through Pathway Commons
This database curates links between chemicals and genes. Its gene-to-gene pairs are inferred by rule, often only because both genes are linked to the same chemical, so the cited papers may not show a direct effect.

ZNF304 is affected by CGP 52608 [PMID 28238834]; N(alpha)-methyl-L-tryptophan [PMID 31054353]; Resveratrol [PMID 23557933]; Zinc deficiency [PMID 22171008]; aflatoxin B1 [PMID 27153756]; benzo[a]pyrene [PMID 27901495]; doxorubicin [PMID 29803840]; ethyl methanesulfonate [PMID 23649840]; formaldehyde [PMID 23649840]; geraniol [PMID 27683099]; methyl methanesulfonate [PMID 23649840]; methylarsonous acid [PMID 23487506]; propanal [PMID 26079696]; rotenone [PMID 29955902]; sodium arsenite [PMID 34032870]; sunitinib [PMID 31533062]; trichostatin A [PMID 28542535]; urethane [PMID 28818685].
ZNF304 is in a complex with RORA.